A biochemical reaction

Equation:
O-Acetyl-L-serine + Isoxazolin-5-one <=> 3-(5-Oxoisoxazolin-4-yl)-L-alanine + Acetate

Compounds:
Acetate (C00033, C2H4O2)
O-Acetyl-L-serine (C00979, C5H9NO4)
Isoxazolin-5-one (C20891, C3H3NO2)
3-(5-Oxoisoxazolin-4-yl)-L-alanine (C20893, C6H8N2O4)

Substrate-product pairs:
Acetate / O-Acetyl-L-serine (RC00020)
Isoxazolin-5-one / 3-(5-Oxoisoxazolin-4-yl)-L-alanine (RC00209)

The reaction described above: O-acetyl-L-serine:isoxazolin-5-one 4-(2-amino-2-carboxyethyl)transferase
KEGG reaction R10840

Enzymes:
beta-(isoxazolin-5-on-4-yl)-L-alanine synthase (EC 2.5.1.119)

Cross-references:
RHEA: 39906
